# epididymis-specific alpha-mannosidase
KEGG ortholog K12312
Symbol: MAN2B2
EC: 3.2.1.24

[Reactions catalysed]
G00309 + H2O <=> G00319 + D-Mannose (R08717)
G00595 + H2O <=> G00971 + D-Mannose (R08718)

[Pathways]
Other glycan degradation (map00511)

[Diseases]
Congenital disorders of glycosylation type I (H00118)

[Functional classification]
Enzymes > 3. Hydrolases > 3.2  Glycosylases > 3.2.1  Glycosidases, i.e. enzymes that hydrolyse O- and S-glycosyl compounds > 3.2.1.24  alpha-mannosidase

[Genes in model organisms]
Homo sapiens (human): MAN2B2
Mus musculus (house mouse): Man2b2
Rattus norvegicus (rat): Man2b2
Danio rerio (zebrafish): man2b2

[Cross-references]
GO: 0004559
CAZy: GH38

[References]
Venkatesan M et al. Human lysosomal alpha-mannosidases exhibit different inhibition and metal binding properties. Protein Sci 18:2242-51 (2009) doi:10.1002/pro.235
